HTR7 (5-hydroxytryptamine (serotonin) receptor 7 (adenylate cyclase-coupled))
Signalling relations curated in SPIKE. Organism: Homo sapiens.

Member of: Rhodopsin-alpha (family)